COG1-COG8-COG2-COG3-COG4 subcomplex

Organism: Homo sapiens

Subunits
Conserved oligomeric Golgi complex subunit 1 (COG1, UniProt Q8WTW3). Required for normal Golgi function.
Conserved oligomeric Golgi complex subunit 2 (COG2, UniProt Q14746). Required for normal Golgi morphology and function.
Conserved oligomeric Golgi complex subunit 3 (COG3, UniProt Q96JB2). Involved in ER-Golgi transport.
Conserved oligomeric Golgi complex subunit 4 (COG4, UniProt Q9H9E3). Required for normal Golgi function. Plays a role in SNARE-pin assembly and Golgi-to-ER retrograde transport via its interaction with SCFD1.
Conserved oligomeric Golgi complex subunit 8 (COG8, UniProt Q96MW5). Required for normal Golgi function.